Compound: 3,4,3'-Tri-O-methylellagic acid
KEGG compound C10836

Properties:
  Formula: C17H12O8
  Exact mass: 344.0532
  Mol weight: 344.27

Classification:
  Phytochemical compounds > Others > Tannins and galloyl derivatives > Ellagitannins

Cross-references:
  CAS: 5145-53-9
  PubChem: 13019
  KNApSAcK: C00002678
  NIKKAJI: J264.667F
